L-histidine biosynthesis in Methanobrevibacter smithii (strain ATCC 35061 / DSM 861 / OCM 144 / PS)

Class: Amino-acid biosynthesis

Sub-pathway: L-histidine from 5-phospho-alpha-D-ribose 1-diphosphate
Step 2 of 9: Phosphoribosyl-ATP pyrophosphatase, gene hisE (Msm_1103), UniProt A5UM80, EC 3.6.1.31
  1-(5-phospho-beta-D-ribosyl)-ATP + H2O = 1-(5-phospho-beta-D-ribosyl)-5'-AMP + diphosphate + H(+) [RHEA:22828]
  Location: Cytoplasm
  Evidence for the pathway: by sequence model
Step 3 of 9: Phosphoribosyl-AMP cyclohydrolase, gene hisI (Msm_1182), UniProt A5UMF9, EC 3.5.4.19
  1-(5-phospho-beta-D-ribosyl)-5'-AMP + H2O = 1-(5-phospho-beta-D-ribosyl)-5-[(5-phospho-beta-D-ribosylamino)methylideneamino]imidazole-4-carboxamide [RHEA:20049]
  Cofactors: Mg(2+), Zn(2+)
  Location: Cytoplasm
  Function: Catalyzes the hydrolysis of the adenine ring of phosphoribosyl-AMP.
  Evidence for the pathway: by sequence model
Step 5 of 9: Imidazole glycerol phosphate synthase subunit HisF, gene hisF (Msm_1364), UniProt A5UMZ1, EC 4.3.2.10
  5-[(5-phospho-1-deoxy-D-ribulos-1-ylimino)methylamino]-1-(5-phospho-beta-D-ribosyl)imidazole-4-carboxamide + L-glutamine = D-erythro-1-(imidazol-4-yl)glycerol 3-phosphate + 5-amino-1-(5-phospho-beta-D-ribosyl)imidazole-4-carboxamide + L-glutamate + H(+) [RHEA:24793]
  Location: Cytoplasm
  Evidence for the pathway: by sequence model
Step 6 of 9: Imidazoleglycerol-phosphate dehydratase, gene hisB (Msm_1206), UniProt A5UMI3, EC 4.2.1.19
  D-erythro-1-(imidazol-4-yl)glycerol 3-phosphate = 3-(imidazol-4-yl)-2-oxopropyl phosphate + H2O [RHEA:11040]
  Location: Cytoplasm
  Evidence for the pathway: by sequence model
Step 7 of 9: Histidinol-phosphate aminotransferase, gene hisC (Msm_0653), UniProt A5UKY0, EC 2.6.1.9
  L-histidinol phosphate + 2-oxoglutarate = 3-(imidazol-4-yl)-2-oxopropyl phosphate + L-glutamate [RHEA:23744]
  Cofactors: pyridoxal 5'-phosphate
  Evidence for the pathway: by sequence model
